Organism: Homo sapiens

Receptors in cell-cell communication lists:
- ITGB1 (Integrin beta-1): listed by NicheNet v2
- [this ligand] (Protocadherin alpha-3): listed by CellChatDB v2; PCDH signalling; cell-cell contact; PMID 35253643, 32694982

Ligand: PCDHA3
Protein name: Protocadherin alpha-3